DACT1 (dishevelled binding antagonist of beta catenin 1)
Homo sapiens, CollecTRI2

Regulator class: candidate transcription cofactor
Content: signed links from curated resources and from text mining of abstracts (ExTRI2); counts in brackets are statements of an increase or a decrease

Activated targets (10):
- AKT1 (AKT serine/threonine kinase 1): ExTRI2 (3 up, 0 down); PMID 28237722, 20335472
- CER1 (cerberus 1, DAN family BMP antagonist): ExTRI2; PMID 15329348
- CHRD (chordin): ExTRI2; PMID 15329348
- CTNNB1 (catenin beta 1): ExTRI2 (2 up, 1 down); PMID 22470507, 29029464, 29456669, 20232357, 29037126, 31545578
- GSK3B (glycogen synthase kinase 3 beta): ExTRI2; PMID 22470507
- IL13 (interleukin 13): ExTRI2 (3 up, 0 down); PMID 29456669
- IL5 (interleukin 5): ExTRI2 (3 up, 0 down); PMID 29456669
- IL6 (interleukin 6): ExTRI2 (3 up, 0 down); PMID 29456669
- PIK3C3 (phosphatidylinositol 3-kinase catalytic subunit type 3): ExTRI2; PMID 24980960
- PIK3CA (phosphatidylinositol-4,5-bisphosphate 3-kinase catalytic subunit alpha): ExTRI2; PMID 28237722

Repressed targets (6):
- ABCB1 (ATP binding cassette subfamily B member 1): ExTRI2; PMID 29037126
- BCL2L1 (BCL2 like 1): ExTRI2; PMID 23073659
- DVL1 (dishevelled segment polarity protein 1): ExTRI2; PMID 20145239, 16446366
- DVL2 (dishevelled segment polarity protein 2): ExTRI2 (1 up, 1 down); PMID 16446366, 23509077
- TNF (tumor necrosis factor): ExTRI2; PMID 23073659
- VANGL2 (VANGL planar cell polarity protein 2): ExTRI2; PMID 19701191, 23696638, 24505507, 24879894

Targets with no sign in the literature, given a positive sign by the database's default rules (4):
- MYC (MYC proto-oncogene, bHLH transcription factor): ExTRI2; PMID 29029464
- CCND1 (cyclin D1): ExTRI2; PMID 29029464
- CTNND1 (catenin delta 1): ExTRI2; PMID 20232357
- GJA1 (gap junction protein alpha 1): ExTRI2; PMID 31545578
